S1PR1
Type: protein
Organism: Homo sapiens
Identifier: P21453
Protein name: Sphingosine 1-phosphate receptor 1

Curated causal relations that act on it:
- sphingosine 1-phosphate (small molecule) up-regulates S1PR1 by chemical activation.
  Evidence (PMID 16794003; Homo sapiens): The evidence suggests that s1p acting on s1p receptors coupled to gq
- sphingosine 1-phosphate(1-) (small molecule) up-regulates the activity of S1PR1 by chemical activation.
  Evidence (PMID 31160049; Homo sapiens, HEK-293A cell; Ligand-GPCR dataset): Here we systematically quantified ligand-induced interactions between 148 GPCRs and all 11 unique G alpha subunit C-termini. For each receptor, we probed chimeric G alpha subunit activation via a transforming growth factor-alpha (TGF alpha) shedding response in HEK293 cells lacking endogenous Gq/11- and G12/13- signaling.   We defined positive coupling if any member of the subfamily scored LogRAi ≥ -1 and negative coupling if all of the members scored LogRAi < -1 (Figure 3A-B). ROC analysis gives AUC = 0.78 (Figure S4A) when considering high-confidence known coupling data and suggested a threshold of LogRAi ≥ -1.0 for defining true couplings.   The score associated to this interaction has a LogRAi ≥ -1.0.
- ZDHHC5 (Palmitoyltransferase ZDHHC5) up-regulates the activity of S1PR1 by palmitoylation.
  Evidence (PMID 29185452; Homo sapiens, SH-SY5Y cell): We propose that DHHC5-mediated palmitoylation of S1P1R determines Gi coupling and its signalling in a spatio/temporal manner.
- AKT (protein family: AKT1, AKT2, AKT3) up-regulates the activity of S1PR1 by phosphorylation at Thr236 (RTRSRRLtFRKNISK).
  Evidence (PMID 11583630; Homo sapiens): Activated akt binds to edg-1 and phosphorylates the third intracellular loop at the t(236) residue. Transactivation of edg-1 by akt is not required for g(i)-dependent signaling but is indispensable for rac activation, cortical actin assembly, and chemotaxis
- AKT1 (RAC-alpha serine/threonine-protein kinase) up-regulates the activity of S1PR1 by phosphorylation at Thr236 (RTRSRRLtFRKNISK).
  Evidence (PMID 11583630; Homo sapiens): Activated akt binds to edg-1 and phosphorylates the third intracellular loop at the t(236) residue. Transactivation of edg-1 by akt is not required for g(i)-dependent signaling but is indispensable for rac activation, cortical actin assembly, and chemotaxis
- fingolimod (chemical) down-regulates S1PR1 by chemical inhibition.
  Evidence (PMID 22225501; Homo sapiens): Sphingosine-1-phosphate (s1p(1)) receptor agonists such as fingolimod (fty-720) are a novel class of immunomodulators that have clinical utility in the treatment of remitting relapsing multiples sclerosis.